marmesin synthase
EC 1.14.14.66
Class: Oxidoreductases > Acting on paired donors, with incorporation or reduction of molecular oxygen > With reduced flavin or flavoprotein as one donor, and incorporation of one atom of oxygen into the other donor
Systematic name: demethylsuberosin,[reduced NADPH---hemoprotein reductase]:oxygen oxidoreductase

Reaction:
- demethylsuberosin + [reduced NADPH---hemoprotein reductase] + O2 = (+)-marmesin + [oxidized NADPH---hemoprotein reductase] + H2O

Reactions in KEGG:
- Demethylsuberosin + [Reduced NADPH---hemoprotein reductase] + Oxygen <=> Marmesin + [Oxidized NADPH---hemoprotein reductase] + H2O (R08997)

Substrates:
- demethylsuberosin; [reduced NADPH---hemoprotein reductase]; O2

Products:
- (+)-marmesin; [oxidized NADPH---hemoprotein reductase]; H2O

Pathways:
- Biosynthesis of various plant secondary metabolites (map00999)
- Biosynthesis of secondary metabolites (map01110)

Comment:
- A P-450 monoxygenase involved in psoralen biosynthesis, see EC 1.14.13.102, psoralen synthase.

Orthologs:
- marmesin synthase (CYP76F112, K25522)

History:
- EC 1.14.14.66 created 2018

References:
- Hamerski D and Matern U. Elicitor-induced biosynthesis of psoralens in Ammi majus L. suspension cultures.  Microsomal conversion of demethylsuberosin into (+)marmesin and psoralen. Eur J Biochem 171:369-75 (1988) PMID:2828055
